Biomass Composition in Komagataella pastoris
Subsystem of Torres2019 - Contextualized P. pastoris GSMM under glucose growth and various oxygenation levels (BioModels MODEL1910040001), a genome-scale metabolic model of Komagataella pastoris. It holds 14 reactions and 40 genes.

1. Average fatty acyl-CoA (FAcoaRavge)
   0.136 Palmitoyl-CoA + 0.036 Stearoyl-CoA + 0.303 Octadecenoyl-CoA + 0.004 Tetradecanoyl-CoA + 0.004 Hexacosanoyl-CoA + 0.214 (9Z,12Z,15Z)-Octadecatrienoyl-CoA + 0.033 Hexadecenoyl-CoA + 0.271 Octadecynoyl-CoA → Average acyl-CoA  (cytosol)

2. Average fatty acid (FARavge)
   0.136 Hexadecanoate + 0.036 octadecanoate + 0.004 hexacosanoate + 0.004 tetradecanoate + 0.033 Hexadecenoate + 0.303 octadecenoate + 0.271 octadecadienoate + 0.214 (9Z,12Z,15Z)-Octadecatrienoic acid ⇌ Average fatty acid  (cytosol)

3. Steryl ester composition (mmol/mmol) (STERYLEST)
   0.0156 episterol ester, yeast-specific + 0.9261 ergosterol ester, yeast-specific + 0.0156 fecosterol ester, yeast-specific + 0.0049 lanosterol ester, yeast-specific + 0.0378 zymosterol ester, yeast-specific → Steryl Ester  (cytosol)

4. Lipid composition (mmol/g) (LIPIDS)
   0.2051 PHOSPHOLIPID + 0.4766 Sterols + 0.1167 Steryl Ester + 0.7272 Average glyceride + 0.0091 Sphingolipids → Lipids  (cytosol) Closed in the default model.

5. Sterol composition (mmol/mmol) (STEROLS)
   0.0156 episterol + 0.9261 Ergosterol + 0.0156 fecosterol + 0.0049 Lanosterol + 0.0378 zymosterol → Sterols  (cytosol) Closed in the default model.

6. Diglycerides and triglycerides composition (mmol/mmol) (GLYCERIDES)
   0.345 1,2-Diacylglycerol, yeast-specific + 0.655 triglyceride, yeast-specific → Average glyceride  (cytosol)

7. Aminoacid composition mmol/g) (PROTEINS)
   0.803 L-Glutamine + 0.803 L-Glutamate + 0.068 L-Methionine + 0.56 L-Serine + 0.932 L-Alanine + 0.389 L-Aspartate + 0.618 Glycine + 0.389 L-Asparagine + 0.609 L-Arginine + 0.114 Ornithine + 0.124 L-Tryptophan + 0.275 L-Phenylalanine + 0.563 L-Lysine + 0.189 L-Tyrosine + 0.515 L-Threonine + 0.013 L-Cysteine + 0.616 L-Leucine + 0.162 L-Histidine + 0.507 L-Valine + 0.331 L-Proline + 0.387 L-Isoleucine → Protein  (cytosol) Closed in the default model.

8. Carbohydrate composition (mmol/g) (CARBOHYDRATES)
   0.022 Trehalose + 0.205 Chitin (monomer) + 1.769 Glycogen + 3.065 1,3-beta-D-Glucan + 1.03 Mannan → Carbohydrates  (cytosol)

9. RNA composition (mmol/g) - polymerization (RNA)
   0.8794 AMP + 0.7618 UMP + 0.7045 GMP + 0.7774 CMP → RNA  (cytosol)
   Genes: (COBRAProtein599 [PAS_chr3_0942] and COBRAProtein581 [PAS_chr1-1_0259] and COBRAProtein595 [PAS_chr3_0568] and COBRAProtein597 [PAS_chr3_0651] and COBRAProtein596 [PAS_chr3_0574] and COBRAProtein591 [PAS_chr2-2_0431] and COBRAProtein590 [PAS_chr2-2_0387] and COBRAProtein585 [PAS_chr2-1_0125] and COBRAProtein587 [PAS_chr2-1_0554] and COBRAProtein605 [PAS_chr4_0826] and COBRAProtein582 [PAS_chr1-4_0324] and COBRAProtein607 [PAS_chr4_0925] and COBRAProtein603 [PAS_chr4_0697] and COBRAProtein601 [PAS_chr4_0302] and COBRAProtein600 [PAS_chr4_0239] and COBRAProtein584 [PAS_chr1-4_0645] and COBRAProtein604 [PAS_chr4_0735]) or COBRAProtein583 [PAS_chr1-4_0359] or COBRAProtein586 [PAS_chr2-1_0223] or COBRAProtein592 [PAS_chr2-2_0434] or COBRAProtein589 [PAS_chr2-2_0309] or COBRAProtein588 [PAS_chr2-2_0104] or COBRAProtein593 [PAS_chr3_0157] or COBRAProtein594 [PAS_chr3_0244] or COBRAProtein594 [PAS_chr3_0244] or COBRAProtein598 [PAS_chr3_0707] or COBRAProtein602 [PAS_chr4_0344] or COBRAProtein606 [PAS_chr4_0906]

10. DNA composition (mmol/g) - polymerization (DNA)
   0.9565 dAMP + 0.9565 dTMP + 0.6674 dCMP + 0.6674 dGMP → DNA  (cytosol)
   Genes: (COBRAProtein618 [PAS_chr3_0765] and COBRAProtein617 [PAS_chr3_0703] and COBRAProtein615 [PAS_chr2-1_0868] and COBRAProtein611 [PAS_chr2-1_0163] and COBRAProtein610 [PAS_chr2-1_0100] and COBRAProtein614 [PAS_chr2-1_0697] and COBRAProtein616 [PAS_chr2-2_0349] and COBRAProtein609 [PAS_chr1-4_0703] and COBRAProtein619 [PAS_chr4_0229] and COBRAProtein608 [PAS_chr1-3_0083]) or COBRAProtein612 [PAS_chr2-1_0395] or COBRAProtein613 [PAS_chr2-1_0500] or COBRAProtein620 [PAS_chr4_0323]

11. Cofactor composition (mmol/g DCW) (COF)
   1e-06 NAD+ [cytosol] + 1e-06 NADP [cytosol] + 1e-06 Reduced glutathione [cytosol] + 1e-06 CoA [cytosol] + 1e-06 FAD [cytosol] + 1e-06 FMN [cytosol] + 1e-06 Ubiquinone-6 [mitochondria] + 1e-06 Protoheme [mitochondria] + 1e-06 Thiamine [cytosol] + 1e-06 Tetrahydrofolate [cytosol] + 1e-06 Biotin [cytosol] → Cofactors and small molecules [cytosol]

12. ATP maintenance requirement (ATPM), EC 3.6.1.15, 3.6.1.3, 3.6.1.5
   H2O + ATP → H+ + Phosphate + ADP  (cytosol)

13. Aminoacid compositionmu 0.05 (mmol/g) (PROTEINSglycmet05)
   0.619 L-Glutamine + 0.619 L-Glutamate + 0.018 L-Methionine + 0.578 L-Serine + 0.777 L-Alanine + 0.447 L-Aspartate + 0.714 Glycine + 0.447 L-Asparagine + 0.678 L-Arginine + 0.09 L-Tryptophan + 0.307 L-Phenylalanine + 0.596 L-Lysine + 0.235 L-Tyrosine + 0.587 L-Threonine + 0.036 L-Cysteine + 0.66 L-Leucine + 0.208 L-Histidine + 0.515 L-Valine + 0.461 L-Proline + 0.407 L-Isoleucine → Protein  (cytosol) Closed in the default model.

14. Aminoacid compositionmu 0.16 (mmol/g) (PROTEINSglycmet16)
   0.718 L-Glutamine + 0.718 L-Glutamate + 0.001 L-Methionine + 0.572 L-Serine + 0.927 L-Alanine + 0.413 L-Aspartate + 0.681 Glycine + 0.413 L-Asparagine + 0.681 L-Arginine + 0.091 L-Tryptophan + 0.291 L-Phenylalanine + 0.627 L-Lysine + 0.191 L-Tyrosine + 0.554 L-Threonine + 0.009 L-Cysteine + 0.627 L-Leucine + 0.191 L-Histidine + 0.5 L-Valine + 0.418 L-Proline + 0.4 L-Isoleucine → Protein  (cytosol) Closed in the default model.

Genes: COBRAProtein599, COBRAProtein581, COBRAProtein595, COBRAProtein597, COBRAProtein596, COBRAProtein591, COBRAProtein590, COBRAProtein585, COBRAProtein587, COBRAProtein605, COBRAProtein582, COBRAProtein607, COBRAProtein603, COBRAProtein601, COBRAProtein600, COBRAProtein584, COBRAProtein604, COBRAProtein583, COBRAProtein586, COBRAProtein592, COBRAProtein589, COBRAProtein588, COBRAProtein593, COBRAProtein594, COBRAProtein598, COBRAProtein602, COBRAProtein606, COBRAProtein618, COBRAProtein617, COBRAProtein615, COBRAProtein611, COBRAProtein610, COBRAProtein614, COBRAProtein616, COBRAProtein609, COBRAProtein619, COBRAProtein608, COBRAProtein612, COBRAProtein613, COBRAProtein620